A KEGG ortholog group

Pathways
  Motor proteins (map04814)

Functional classification
  KEGG Orthology (KO) > Brite Hierarchies > Protein families: genetic information processing > Chromosome and associated proteins
  Chromosome and associated proteins > Eukaryotic type > Centrosome formation proteins > Other centrosome associated proteins

The ortholog described above: BICD family-like cargo adapter
KEGG ortholog K16756
Symbol: BICDL, CCDC64

Genes in model organisms
  Homo sapiens (human): BICDL2, BICDL1
  Mus musculus (house mouse): Bicdl2, Bicdl1
  Drosophila melanogaster (fruit fly): CG32137
  Rattus norvegicus (rat): Bicdl2, Bicdl1
  Danio rerio (zebrafish): bicdl1, si:ch211-235m3.5, bicdl2

References
  Schlager MA et al. Pericentrosomal targeting of Rab6 secretory vesicles by Bicaudal-D-related protein 1 (BICDR-1) regulates neuritogenesis. EMBO J 29:1637-51 (2010) doi:10.1038/emboj.2010.51
